MNXR161766: Phospholipid: diacylglycerol acyltransferase (14:0/14:0/16:1(9Z))

Reaction: Phosphatidylethanolamine(18:0/16:1(9Z)) (MNXM1093868) + 1,2 ditetradecanoylglycerol (MNXM2902) = Triacylglycerol (14:0/14:0/16:1(9Z)) (MNXM1094158) + 1-octadecanoyl-sn-glycero-3-phosphoethanolamine (MNXM722840)
Not balanced or not checked.

The same reaction in each source database:
- BiGG PLDAGAT_MYRS_MYRS_HDE_PE_12_c (Phospholipid: diacylglycerol acyltransferase (14:0/14:0/16:1(9Z))): 1-Acyl-sn-glycero-3-phosphoethanolamine (n-C18:0) + Triacylglycerol (14:0/14:0/16:1(9Z)) = 1,2-Diacyl-sn-glycerol (ditetradecanoyl, n-C14:0) + Phosphatidylethanolamine(18:0/16:1(9Z))
